The Neuroprotective Role of Acupuncture and Activation of the BDNF Signaling Pathway.
The Neuroprotective Role of Acupuncture and Activation of the BDNF Signaling Pathway. Dong Lin, et al. Int J Mol Sci. 2014 Feb;15(2):3234-3252. PMC3958908, Figure 1

Acupuncture can increase the expression of BDNF (Brain-derived neurotrophic factor) via PI3K/Akt (Phosphatidylinositol-4,5-bisphosphate 3-kinase) and MEK/ERK1/2 (extracellular-signal-regulated kinases) signaling pathway by activating the tropomyosin receptor kinase B (TrkB), a high affinity catalytic receptor for several neurotrophins that induce the activation of survival signaling pathway. This ultimately leads to the phosphorylation and activation of the transcription factor CREB (cAMP response element-binding protein) that mediates transcription of BDNF gene expression leading to neuroprotection. In this article, we hypothesize that cyclophilin A (CypA) plays an important role in the activation of BDNF. On the contrary, BDNF may also be an important upstream factor in regulating CypA expression during acupuncture treatment. Thus, the exact mechanism between the effect of acupuncture and the expression of CypA is still unknown.

Possible Homo sapiens genes, matched automatically to the figure's text: CREB3, MAP2K2, MAPK1, PIK3R5, AKT2, BDNF, PIK3CA, PPIA, PIK3R4, MAPK3, NTRK2, ATF2, PIK3R6, CREB1, CREB3L2, CREB3L1, PIK3CB, MAP2K1, AKT1, CREB5, CREB3L3, PIK3CD, ATF1, CREB3L4, AKT3, CREM, PIK3CG, PIK3R3
